Crosstalk of EGFR signaling pathways with TNS3 and TNS4
Tensins in Cancer: Integration of Their Domain Functions, Context-Dependent Regulation and Biomarker Potential. Junyi Zheng, et al. Biology (Basel). 2025 Aug;14(8). PMC12383349, F2

Crosstalk of EGFR signaling pathways with TNS3 and TNS4. (A) TNS4 functions as both a downstream effector and upstream regulator of EGFR; (B) TNS3 indirectly engages in EGFR signaling through PEAK1. The “p” refers to phosphorylation of proteins

Possible Homo sapiens genes, matched automatically to the figure's text: EGF, SMARCA4, EGFR, KRAS, TNS4, SRC, TNS3, PEAK1
